# glycerophosphoryl diester phosphodiesterase, periplasmic (Glycerophosphoryl diester phosphodiesterase, glpQ, UniProt P09394)

Organism: Escherichia coli K-12
Cofactors: Calcium
EC: 3.1.4.46
Copies in the complex: 2

## Function
Involved in glycerophosphodiester phosphodiesterase activity. Glycerophosphoryl diester phosphodiesterase hydrolyzes deacylated phospholipids to G3P and the corresponding alcohols.

## Reactions catalysed
a glycerophosphodiester + Water => Hydrogen Ion + Alcohol + Glycerol 3-phosphate
sn-glycero-3-phosphocholine + Water => Hydrogen Ion + Benzyl alcohol + Glycerol 3-phosphate
sn-glycero-3-phosphoethanolamine + Water => Benzyl alcohol + Hydrogen Ion + Glycerol 3-phosphate
Glycerophosphoglycerol + Water => Benzyl alcohol + Hydrogen Ion + Glycerol 3-phosphate
 glycerophosphoserine + Water => Hydrogen Ion + Benzyl alcohol + Glycerol 3-phosphate